Pathway figure: Exosomal MiRNAs in Osteosarcoma: Biogenesis and Biological Functions
Paper: Exosomal MiRNAs in Osteosarcoma: Biogenesis and Biological Functions. Jinxin Tang, et al. Front Pharmacol. 2022;13:902049. PMC9110813, F4

Caption: This figure briefly shows miR-15a/GATA2/MDM2/p53 axis in osteosarcoma. Firstly, miR-15a is transported to osteosarcoma cells by serum-derived exosomes, and then miR-15a directly binds to GATA2 and inhibits its expression. Subsequently, the downregulated expression of GATA2 downregulates the MDM2 translation and activates the p53 signaling pathway. Finally, the activated p53 pathway contributes to cell cycle arrest and apoptosis of osteosarcoma.
